Reaction: 4 diphosphate + (2E,6E,10E,14E)-geranylfarnesyl diphosphate = 3 dimethylallyl diphosphate + 2 isopentenyl diphosphate
Mass and charge balanced.
Compounds:
- diphosphate (MNXM11; chebi:33019), HO7P2, charge -3, SMILES [H]OP(=O)([O-])OP(=O)([O-])[O-]
- (2E,6E,10E,14E)-geranylfarnesyl diphosphate (MNXM732668; chebi:57907), C25H41O7P2, charge -3, SMILES CC(C)=CCC/C(C)=C/CC/C(C)=C/CC/C(C)=C/CC/C(C)=C/COP(=O)([O-])OP(=O)([O-])[O-]
- dimethylallyl diphosphate (MNXM132; chebi:57623), C5H9O7P2, charge -3, SMILES CC(C)=CCOP(=O)([O-])OP(=O)([O-])[O-]
- isopentenyl diphosphate (MNXM83; chebi:128769), C5H9O7P2, charge -3, SMILES C=C(C)CCOP(=O)([O-])OP(=O)([O-])[O-]

The same reaction in each source database:
- MetaCyc: 3 prenyl diphosphate + 2 3-methylbut-3-en-1-yl diphosphate = all-trans-pentaprenyl diphosphate + 4 diphosphate
- ModelSEED: 2 Isopentenyldiphosphate + 3 DMAPP = 4 PPi + 4 H+ + pendp

Names: geranylfarnesyl diphosphate synthase
EC numbers: 2.5.1
Source identifiers: MetaCyc RXN-17084, ModelSEED rxn41297
MetaNetX MNXR120647
